NPY1R: pathway-derived functional interactions
Reactome functional interaction network. Organism: Homo sapiens.

NPY1R is functionally linked, without direction, to [same complex, shared input] GNAI1, GNAI2, GNAI3, GNAT3, GNB1, GNG2, NPY, PPY, PYY.
NPY1R is inhibited by (-) [inhibition] GPSM1, GPSM3.